Reaction: N-Acetyl-D-glucosamine + Protein N-phosphohistidine <-> Protein histidine + N-Acetyl-D-glucosamine 6-phosphate (SABIO-RK)